Pathway figure: Pathway analysis of genes that changed expression before and after treatment with MP in resistant and in sensitive Molt-4 ALL cells
Paper: Mechanistic mathematical modelling of mercaptopurine effects on cell cycle of human acute lymphoblastic leukaemia cells. J C Panetta, et al. Br J Cancer. 2006 Jan 16;94(1):93-100. PMC2361089, F6

Caption: Pathway analysis of genes that changed expression before and after treatment with MP in resistant and in sensitive Molt-4 ALL cells. Arrows indicate genes discussed in the text. Forty-three probe sets (28 unique genes) were differentially expressed between resistant and sensitive Molt-4 ALL cells or changed expression before and after treatment with MP in resistant compared to sensitive Molt-4 ALL cells. These genes served as the input for the pathway query. Two networks were found that included the input genes (Network 1 shown in (A) and Network 2 in (B), respectively), genes labelled in green if expression decreased after MP treatment and red if expression increased after MP treatment and the number below the gene indicates the fold-change.
